Activation, Keratinocytes leads to Activation, Dendritic Cells
Key event relationship 834, AOP-Wiki
Upstream event: Activation, Keratinocytes
Downstream event: Activation, Dendritic Cells

Part of:
- Covalent Protein binding leading to Skin Sensitisation (AOP 40)

Description:
Uptake of the hapten by keratinocytes activates multiple events, including the release of pro-inflammatory cytokines (e.g. IL-18) and the induction of cyto-protective cellular pathways. Under the influence of fibroblast- blood endothelial- and lymph endothelial-chemokines (e.g. CCL19, CCL21) and epidermal cytokines (e.g. interleukin (IL), IL-1 α, IL-1β, IL-18, tumour necrosis factor alpha (TNF-α)) maturing dendritic cells migrate from the epidermis to the dermis of the skin and then to the proximal lymph nodes, where they can present the hapten-protein complex to T-cells via a major histocompatibility complex molecule ([1];[2]).
This KER description is based only on the OECD document 2012 and needs updating.

Biological plausibility:
Keratinocyte response activates multiple events, including the release of pro-inflammatory cytokines (e.g. IL-18) and the induction of cyto-protective cellular pathways. Under the influence of fibroblast- blood endothelial- and lymph endothelial-chemokines (e.g. CCL19, CCL21) and epidermal cytokines (e.g. IL-1 α, IL-1β, IL-18, tumour necrosis factor alpha (TNF-α)) maturing dendritic cells migrate from the epidermis to the dermis of the skin and then to the proximal lymph nodes[1];[2].

Empirical evidence:
Matjeka et al. (2012) exposed HaCaT cell line used as a model of human keratinocytes to skin sensitisers for one hour and then, after washed off, cocultured them with dendritic cells. Data showed that exposure of dendritic cells to chemically treated HaCaT cells led to the activation of dendritic cells measured by CD83 and CD86 upregulation[3].

References:
- ↑ 1.0 1.1 Antonopoulos C, Cumberbatch M, Mee JB, Dearman RJ, Wei XQ, Liew FY, Kimber I, Groves RW. 2008. IL-18 is a key proximal mediator of contact hypersensitivity and allergen induced Langerhans cell migration in murine epidermis. J. Leukoc. Biol. 83: 361-367.
- ↑ 2.0 2.1 Ouwehand K, Santegoets SJAM, Bruynzeel DP, Scheper RJ, de Gruijl TD, Gibbs S. 2008. CXCL12 is essential for migration of activated Langerhans cells for epidermis to dermis. Eur. J. Immunol. 38: 3050-3059.
- ↑ Matjeka T, Summerfield V, Noursadeghi M, Chain BM. 2012. Chemical toxicity to keratinocytes triggers dendritic cell activation via an IL-1 path. J. Allergy Clin. Immunol. Letters to the editor:247-205.